Pathway figure: T-type calcium channels in spontaneous myogenic tone development in the rat middle cerebral artery and mouse small mesenteric artery, as explained in the text
Paper: T-type Ca2+ channels and autoregulation of local blood flow. Lars Jørn Jensen, et al. Channels (Austin). 2017;11(3):183-195. PMC5463881, F1
Possible Homo sapiens genes, matched automatically to the figure's text: PRKCQ, PLA2G4A, PRKCI, PLCB2, PRKCB, PLCB1, PLCE1, PRKCD, PLCD3, PLA2G2A, PLCB4, PLA2G6, PLA2G10, PLA2G12B, PLA2G4C, PLA2G2D, PLA2G4D, PLA2G2E, PLCB3, PRKD3, PRKCA, PRKCE, PRKCG, PRKCH, PLA2G12A, PLCZ1, RHOA, PRKCZ, ROCK2, PLA2G1B, PLCD1, PLA2G2C, PLA2G3, PLCD4, PLA2G7, PLCG1, PLCG2, PLA2G2F, ROCK1, PLA2G5

Caption: T-type calcium channels in spontaneous myogenic tone development in the rat middle cerebral artery and mouse small mesenteric artery, as explained in the text. The well-established role of L-type calcium channels is omitted here. At VSMC membrane potentials more hyperpolarized than the activation threshold for L-type channels, increases in pressure in the low range from 40–80 mmHg leads to low voltage-activation of CaV3.1 and/or CaV3.2 T-type calcium channels. The activation of CaV3.1 in this pressure range leads to myogenic tone development either via low sustained window-type Ca2+ currents, or as proposed here, via subsequent activation of Ca2+-dependent signaling molecules in membrane micro-domains (caveolae). The activation of CaV3.2 channels leads to Ca2+-dependent activation of RyRs in closely apposed SR causing increased Ca2+ spark activity. This in turn will activate nearby BKCa channels to increase STOC activity leading to hyperpolarization of VSMCs, which causes a negative feedback on the pressure-dependent depolarization and on spontaneous myogenic tone development. Thus activation of T-type channels at lower pressures may cause both an activation as well as an inhibition of myogenic tone, and the balance between the 2 opposing roles presumably relies on the vascular bed and vessel diameter. Text shown in gray are proposed signaling mechanisms that are so far unexplored. Stimulation and inhibition of an activity is shown as + or −, respectively. SR (sarcoplasmic reticulum); BKCa (large-conductance calcium-activated potassium channel); STOC (spontaneous transient outward current), ClCa (calcium-activated chloride channel, such as TMEM16A); PLA2 (Ca2+-dependent cytosolic phospholipase A2); PLC (calcium-dependent phospholipase C-δ); PKC (protein kinase C-α/β); RhoA/ROCK (small G-protein RhoA/Rho-kinase pathway).
